Butylated Hydroxyanisole
Bos taurus, Comparative Toxicogenomics Database, MeSH D002083

Butylated Hydroxyanisole results in decreased activity of protein:
- LPO (PMID 31729792)
